4-(5-benzo(1,3)dioxol-5-yl-4-pyridin-2-yl-1H-imidazol-2-yl)benzamide (part 110 of 119)
Homo sapiens, Comparative Toxicogenomics Database, MeSH C459179

- [NOG protein co-treated with Valproic Acid co-treated with dorsomorphin co-treated with 4-(5-benzo(1,3)dioxol-5-yl-4-pyridin-2-yl-1H-imidazol-2-yl)benzamide] results in increased expression of NPAS3 mRNA (PMID 27188386)
- [NOG protein co-treated with Valproic Acid co-treated with dorsomorphin co-treated with 4-(5-benzo(1,3)dioxol-5-yl-4-pyridin-2-yl-1H-imidazol-2-yl)benzamide] results in increased expression of NPFFR2 mRNA (PMID 27188386)
- [NOG protein co-treated with Valproic Acid co-treated with dorsomorphin co-treated with 4-(5-benzo(1,3)dioxol-5-yl-4-pyridin-2-yl-1H-imidazol-2-yl)benzamide] results in increased expression of NPL mRNA (PMID 27188386)
- [NOG protein co-treated with Valproic Acid co-treated with dorsomorphin co-treated with 4-(5-benzo(1,3)dioxol-5-yl-4-pyridin-2-yl-1H-imidazol-2-yl)benzamide] results in increased expression of NPNT mRNA (PMID 27188386)
- [NOG protein co-treated with Valproic Acid co-treated with dorsomorphin co-treated with 4-(5-benzo(1,3)dioxol-5-yl-4-pyridin-2-yl-1H-imidazol-2-yl)benzamide] results in increased expression of NPPB mRNA (PMID 27188386)
- [NOG protein co-treated with Valproic Acid co-treated with dorsomorphin co-treated with 4-(5-benzo(1,3)dioxol-5-yl-4-pyridin-2-yl-1H-imidazol-2-yl)benzamide] results in increased expression of NPR3 mRNA (PMID 27188386)
- [NOG protein co-treated with Valproic Acid co-treated with dorsomorphin co-treated with 4-(5-benzo(1,3)dioxol-5-yl-4-pyridin-2-yl-1H-imidazol-2-yl)benzamide] results in increased expression of NPTX2 mRNA (PMID 27188386)
- [NOG protein co-treated with Valproic Acid co-treated with dorsomorphin co-treated with 4-(5-benzo(1,3)dioxol-5-yl-4-pyridin-2-yl-1H-imidazol-2-yl)benzamide] results in increased expression of NPY1R mRNA (PMID 27188386)
- [NOG protein co-treated with Valproic Acid co-treated with dorsomorphin co-treated with 4-(5-benzo(1,3)dioxol-5-yl-4-pyridin-2-yl-1H-imidazol-2-yl)benzamide] results in increased expression of NPY mRNA (PMID 27188386)
- [NOG protein co-treated with Valproic Acid co-treated with dorsomorphin co-treated with 4-(5-benzo(1,3)dioxol-5-yl-4-pyridin-2-yl-1H-imidazol-2-yl)benzamide] results in increased expression of NQO1 mRNA (PMID 27188386)
- [NOG protein co-treated with Valproic Acid co-treated with dorsomorphin co-treated with 4-(5-benzo(1,3)dioxol-5-yl-4-pyridin-2-yl-1H-imidazol-2-yl)benzamide] results in increased expression of NQO2 mRNA (PMID 27188386)
- [NOG protein co-treated with Valproic Acid co-treated with dorsomorphin co-treated with 4-(5-benzo(1,3)dioxol-5-yl-4-pyridin-2-yl-1H-imidazol-2-yl)benzamide] results in increased expression of NR2F1 mRNA (PMID 27188386)
- [NOG protein co-treated with Valproic Acid co-treated with dorsomorphin co-treated with 4-(5-benzo(1,3)dioxol-5-yl-4-pyridin-2-yl-1H-imidazol-2-yl)benzamide] results in increased expression of NR3C1 mRNA (PMID 27188386)
- [NOG protein co-treated with Valproic Acid co-treated with dorsomorphin co-treated with 4-(5-benzo(1,3)dioxol-5-yl-4-pyridin-2-yl-1H-imidazol-2-yl)benzamide] results in increased expression of NR3C2 mRNA (PMID 27188386)
- [NOG protein co-treated with Valproic Acid co-treated with dorsomorphin co-treated with 4-(5-benzo(1,3)dioxol-5-yl-4-pyridin-2-yl-1H-imidazol-2-yl)benzamide] results in increased expression of NR4A2 mRNA (PMID 27188386)
- [NOG protein co-treated with Valproic Acid co-treated with dorsomorphin co-treated with 4-(5-benzo(1,3)dioxol-5-yl-4-pyridin-2-yl-1H-imidazol-2-yl)benzamide] results in increased expression of NR4A3 mRNA (PMID 27188386)
- [NOG protein co-treated with Valproic Acid co-treated with dorsomorphin co-treated with 4-(5-benzo(1,3)dioxol-5-yl-4-pyridin-2-yl-1H-imidazol-2-yl)benzamide] results in increased expression of NRG3 mRNA (PMID 27188386)
- [NOG protein co-treated with Valproic Acid co-treated with dorsomorphin co-treated with 4-(5-benzo(1,3)dioxol-5-yl-4-pyridin-2-yl-1H-imidazol-2-yl)benzamide] results in increased expression of NRGN mRNA (PMID 27188386)
- [NOG protein co-treated with Valproic Acid co-treated with dorsomorphin co-treated with 4-(5-benzo(1,3)dioxol-5-yl-4-pyridin-2-yl-1H-imidazol-2-yl)benzamide] results in increased expression of NRIP1 mRNA (PMID 27188386)
- [NOG protein co-treated with Valproic Acid co-treated with dorsomorphin co-treated with 4-(5-benzo(1,3)dioxol-5-yl-4-pyridin-2-yl-1H-imidazol-2-yl)benzamide] results in increased expression of NRK mRNA (PMID 27188386)
- [NOG protein co-treated with Valproic Acid co-treated with dorsomorphin co-treated with 4-(5-benzo(1,3)dioxol-5-yl-4-pyridin-2-yl-1H-imidazol-2-yl)benzamide] results in increased expression of NRP1 mRNA (PMID 27188386)
- [NOG protein co-treated with Valproic Acid co-treated with dorsomorphin co-treated with 4-(5-benzo(1,3)dioxol-5-yl-4-pyridin-2-yl-1H-imidazol-2-yl)benzamide] results in increased expression of NRP2 mRNA (PMID 27188386)
- [NOG protein co-treated with Valproic Acid co-treated with dorsomorphin co-treated with 4-(5-benzo(1,3)dioxol-5-yl-4-pyridin-2-yl-1H-imidazol-2-yl)benzamide] results in increased expression of NRXN1 mRNA (PMID 27188386)
- [NOG protein co-treated with Valproic Acid co-treated with dorsomorphin co-treated with 4-(5-benzo(1,3)dioxol-5-yl-4-pyridin-2-yl-1H-imidazol-2-yl)benzamide] results in increased expression of NSG1 mRNA (PMID 27188386)
- [NOG protein co-treated with Valproic Acid co-treated with dorsomorphin co-treated with 4-(5-benzo(1,3)dioxol-5-yl-4-pyridin-2-yl-1H-imidazol-2-yl)benzamide] results in increased expression of NTM mRNA (PMID 27188386)
- [NOG protein co-treated with Valproic Acid co-treated with dorsomorphin co-treated with 4-(5-benzo(1,3)dioxol-5-yl-4-pyridin-2-yl-1H-imidazol-2-yl)benzamide] results in increased expression of NTNG2 mRNA (PMID 27188386)
- [NOG protein co-treated with Valproic Acid co-treated with dorsomorphin co-treated with 4-(5-benzo(1,3)dioxol-5-yl-4-pyridin-2-yl-1H-imidazol-2-yl)benzamide] results in increased expression of NTRK1 mRNA (PMID 27188386)
- [NOG protein co-treated with Valproic Acid co-treated with dorsomorphin co-treated with 4-(5-benzo(1,3)dioxol-5-yl-4-pyridin-2-yl-1H-imidazol-2-yl)benzamide] results in increased expression of NTRK2 mRNA (PMID 27188386)
- [NOG protein co-treated with Valproic Acid co-treated with dorsomorphin co-treated with 4-(5-benzo(1,3)dioxol-5-yl-4-pyridin-2-yl-1H-imidazol-2-yl)benzamide] results in increased expression of NTS mRNA (PMID 27188386)
- [NOG protein co-treated with Valproic Acid co-treated with dorsomorphin co-treated with 4-(5-benzo(1,3)dioxol-5-yl-4-pyridin-2-yl-1H-imidazol-2-yl)benzamide] results in increased expression of NUDT11 mRNA (PMID 27188386)
- [NOG protein co-treated with Valproic Acid co-treated with dorsomorphin co-treated with 4-(5-benzo(1,3)dioxol-5-yl-4-pyridin-2-yl-1H-imidazol-2-yl)benzamide] results in increased expression of NUP160 mRNA (PMID 27188386)
- [NOG protein co-treated with Valproic Acid co-treated with dorsomorphin co-treated with 4-(5-benzo(1,3)dioxol-5-yl-4-pyridin-2-yl-1H-imidazol-2-yl)benzamide] results in increased expression of NUP62CL mRNA (PMID 27188386)
- [NOG protein co-treated with Valproic Acid co-treated with dorsomorphin co-treated with 4-(5-benzo(1,3)dioxol-5-yl-4-pyridin-2-yl-1H-imidazol-2-yl)benzamide] results in increased expression of NWD2 mRNA (PMID 27188386)
- [NOG protein co-treated with Valproic Acid co-treated with dorsomorphin co-treated with 4-(5-benzo(1,3)dioxol-5-yl-4-pyridin-2-yl-1H-imidazol-2-yl)benzamide] results in increased expression of NXPH2 mRNA (PMID 27188386)
- [NOG protein co-treated with Valproic Acid co-treated with dorsomorphin co-treated with 4-(5-benzo(1,3)dioxol-5-yl-4-pyridin-2-yl-1H-imidazol-2-yl)benzamide] results in increased expression of OAF mRNA (PMID 27188386)
- [NOG protein co-treated with Valproic Acid co-treated with dorsomorphin co-treated with 4-(5-benzo(1,3)dioxol-5-yl-4-pyridin-2-yl-1H-imidazol-2-yl)benzamide] results in increased expression of OAT mRNA (PMID 27188386)
- [NOG protein co-treated with Valproic Acid co-treated with dorsomorphin co-treated with 4-(5-benzo(1,3)dioxol-5-yl-4-pyridin-2-yl-1H-imidazol-2-yl)benzamide] results in increased expression of OGDHL mRNA (PMID 27188386)
- [NOG protein co-treated with Valproic Acid co-treated with dorsomorphin co-treated with 4-(5-benzo(1,3)dioxol-5-yl-4-pyridin-2-yl-1H-imidazol-2-yl)benzamide] results in increased expression of OLFM1 mRNA (PMID 27188386)
- [NOG protein co-treated with Valproic Acid co-treated with dorsomorphin co-treated with 4-(5-benzo(1,3)dioxol-5-yl-4-pyridin-2-yl-1H-imidazol-2-yl)benzamide] results in increased expression of OLFML1 mRNA (PMID 27188386)
- [NOG protein co-treated with Valproic Acid co-treated with dorsomorphin co-treated with 4-(5-benzo(1,3)dioxol-5-yl-4-pyridin-2-yl-1H-imidazol-2-yl)benzamide] results in increased expression of OLFML2A mRNA (PMID 27188386)
- [NOG protein co-treated with Valproic Acid co-treated with dorsomorphin co-treated with 4-(5-benzo(1,3)dioxol-5-yl-4-pyridin-2-yl-1H-imidazol-2-yl)benzamide] results in increased expression of OLFML3 mRNA (PMID 27188386)
- [NOG protein co-treated with Valproic Acid co-treated with dorsomorphin co-treated with 4-(5-benzo(1,3)dioxol-5-yl-4-pyridin-2-yl-1H-imidazol-2-yl)benzamide] results in increased expression of OLIG3 mRNA (PMID 27188386)
- [NOG protein co-treated with Valproic Acid co-treated with dorsomorphin co-treated with 4-(5-benzo(1,3)dioxol-5-yl-4-pyridin-2-yl-1H-imidazol-2-yl)benzamide] results in increased expression of OMA1 mRNA (PMID 27188386)
- [NOG protein co-treated with Valproic Acid co-treated with dorsomorphin co-treated with 4-(5-benzo(1,3)dioxol-5-yl-4-pyridin-2-yl-1H-imidazol-2-yl)benzamide] results in increased expression of ONECUT2 mRNA (PMID 27188386)
- [NOG protein co-treated with Valproic Acid co-treated with dorsomorphin co-treated with 4-(5-benzo(1,3)dioxol-5-yl-4-pyridin-2-yl-1H-imidazol-2-yl)benzamide] results in increased expression of OPCML mRNA (PMID 27188386)
- [NOG protein co-treated with Valproic Acid co-treated with dorsomorphin co-treated with 4-(5-benzo(1,3)dioxol-5-yl-4-pyridin-2-yl-1H-imidazol-2-yl)benzamide] results in increased expression of OPRK1 mRNA (PMID 27188386)
- [NOG protein co-treated with Valproic Acid co-treated with dorsomorphin co-treated with 4-(5-benzo(1,3)dioxol-5-yl-4-pyridin-2-yl-1H-imidazol-2-yl)benzamide] results in increased expression of OSBPL10 mRNA (PMID 27188386)
- [NOG protein co-treated with Valproic Acid co-treated with dorsomorphin co-treated with 4-(5-benzo(1,3)dioxol-5-yl-4-pyridin-2-yl-1H-imidazol-2-yl)benzamide] results in increased expression of OSBPL3 mRNA (PMID 27188386)
- [NOG protein co-treated with Valproic Acid co-treated with dorsomorphin co-treated with 4-(5-benzo(1,3)dioxol-5-yl-4-pyridin-2-yl-1H-imidazol-2-yl)benzamide] results in increased expression of OSTF1 mRNA (PMID 27188386)
- [NOG protein co-treated with Valproic Acid co-treated with dorsomorphin co-treated with 4-(5-benzo(1,3)dioxol-5-yl-4-pyridin-2-yl-1H-imidazol-2-yl)benzamide] results in increased expression of OTOGL mRNA (PMID 27188386)
- [NOG protein co-treated with Valproic Acid co-treated with dorsomorphin co-treated with 4-(5-benzo(1,3)dioxol-5-yl-4-pyridin-2-yl-1H-imidazol-2-yl)benzamide] results in increased expression of OTULINL mRNA (PMID 27188386)
- [NOG protein co-treated with Valproic Acid co-treated with dorsomorphin co-treated with 4-(5-benzo(1,3)dioxol-5-yl-4-pyridin-2-yl-1H-imidazol-2-yl)benzamide] results in increased expression of OVOL1 mRNA (PMID 27188386)
- [NOG protein co-treated with Valproic Acid co-treated with dorsomorphin co-treated with 4-(5-benzo(1,3)dioxol-5-yl-4-pyridin-2-yl-1H-imidazol-2-yl)benzamide] results in increased expression of P2RY1 mRNA (PMID 27188386)
- [NOG protein co-treated with Valproic Acid co-treated with dorsomorphin co-treated with 4-(5-benzo(1,3)dioxol-5-yl-4-pyridin-2-yl-1H-imidazol-2-yl)benzamide] results in increased expression of P4HA2 mRNA (PMID 27188386)
- [NOG protein co-treated with Valproic Acid co-treated with dorsomorphin co-treated with 4-(5-benzo(1,3)dioxol-5-yl-4-pyridin-2-yl-1H-imidazol-2-yl)benzamide] results in increased expression of PABPC4L mRNA (PMID 27188386)
- [NOG protein co-treated with Valproic Acid co-treated with dorsomorphin co-treated with 4-(5-benzo(1,3)dioxol-5-yl-4-pyridin-2-yl-1H-imidazol-2-yl)benzamide] results in increased expression of PABPC5 mRNA (PMID 27188386)
- [NOG protein co-treated with Valproic Acid co-treated with dorsomorphin co-treated with 4-(5-benzo(1,3)dioxol-5-yl-4-pyridin-2-yl-1H-imidazol-2-yl)benzamide] results in increased expression of PADI2 mRNA (PMID 27188386)
- [NOG protein co-treated with Valproic Acid co-treated with dorsomorphin co-treated with 4-(5-benzo(1,3)dioxol-5-yl-4-pyridin-2-yl-1H-imidazol-2-yl)benzamide] results in increased expression of PAG1 mRNA (PMID 27188386)
- [NOG protein co-treated with Valproic Acid co-treated with dorsomorphin co-treated with 4-(5-benzo(1,3)dioxol-5-yl-4-pyridin-2-yl-1H-imidazol-2-yl)benzamide] results in increased expression of PAIP2B mRNA (PMID 27188386)
- [NOG protein co-treated with Valproic Acid co-treated with dorsomorphin co-treated with 4-(5-benzo(1,3)dioxol-5-yl-4-pyridin-2-yl-1H-imidazol-2-yl)benzamide] results in increased expression of PAK1 mRNA (PMID 27188386)
- [NOG protein co-treated with Valproic Acid co-treated with dorsomorphin co-treated with 4-(5-benzo(1,3)dioxol-5-yl-4-pyridin-2-yl-1H-imidazol-2-yl)benzamide] results in increased expression of PAK5 mRNA (PMID 27188386)
- [NOG protein co-treated with Valproic Acid co-treated with dorsomorphin co-treated with 4-(5-benzo(1,3)dioxol-5-yl-4-pyridin-2-yl-1H-imidazol-2-yl)benzamide] results in increased expression of PAK6 mRNA (PMID 27188386)
- [NOG protein co-treated with Valproic Acid co-treated with dorsomorphin co-treated with 4-(5-benzo(1,3)dioxol-5-yl-4-pyridin-2-yl-1H-imidazol-2-yl)benzamide] results in increased expression of PALM2AKAP2 mRNA (PMID 27188386)
- [NOG protein co-treated with Valproic Acid co-treated with dorsomorphin co-treated with 4-(5-benzo(1,3)dioxol-5-yl-4-pyridin-2-yl-1H-imidazol-2-yl)benzamide] results in increased expression of PALM3 mRNA (PMID 27188386)
- [NOG protein co-treated with Valproic Acid co-treated with dorsomorphin co-treated with 4-(5-benzo(1,3)dioxol-5-yl-4-pyridin-2-yl-1H-imidazol-2-yl)benzamide] results in increased expression of PAQR5 mRNA (PMID 27188386)
- [NOG protein co-treated with Valproic Acid co-treated with dorsomorphin co-treated with 4-(5-benzo(1,3)dioxol-5-yl-4-pyridin-2-yl-1H-imidazol-2-yl)benzamide] results in increased expression of PARM1 mRNA (PMID 27188386)
- [NOG protein co-treated with Valproic Acid co-treated with dorsomorphin co-treated with 4-(5-benzo(1,3)dioxol-5-yl-4-pyridin-2-yl-1H-imidazol-2-yl)benzamide] results in increased expression of PATJ mRNA (PMID 27188386)
- [NOG protein co-treated with Valproic Acid co-treated with dorsomorphin co-treated with 4-(5-benzo(1,3)dioxol-5-yl-4-pyridin-2-yl-1H-imidazol-2-yl)benzamide] results in increased expression of PAX1 mRNA (PMID 27188386)
- [NOG protein co-treated with Valproic Acid co-treated with dorsomorphin co-treated with 4-(5-benzo(1,3)dioxol-5-yl-4-pyridin-2-yl-1H-imidazol-2-yl)benzamide] results in increased expression of PAX3 mRNA (PMID 27188386)
- [NOG protein co-treated with Valproic Acid co-treated with dorsomorphin co-treated with 4-(5-benzo(1,3)dioxol-5-yl-4-pyridin-2-yl-1H-imidazol-2-yl)benzamide] results in increased expression of PAX7 mRNA (PMID 27188386)
- [NOG protein co-treated with Valproic Acid co-treated with dorsomorphin co-treated with 4-(5-benzo(1,3)dioxol-5-yl-4-pyridin-2-yl-1H-imidazol-2-yl)benzamide] results in increased expression of PBK mRNA (PMID 27188386)
- [NOG protein co-treated with Valproic Acid co-treated with dorsomorphin co-treated with 4-(5-benzo(1,3)dioxol-5-yl-4-pyridin-2-yl-1H-imidazol-2-yl)benzamide] results in increased expression of PCDH10 mRNA (PMID 27188386)
- [NOG protein co-treated with Valproic Acid co-treated with dorsomorphin co-treated with 4-(5-benzo(1,3)dioxol-5-yl-4-pyridin-2-yl-1H-imidazol-2-yl)benzamide] results in increased expression of PCDH19 mRNA (PMID 27188386)
- [NOG protein co-treated with Valproic Acid co-treated with dorsomorphin co-treated with 4-(5-benzo(1,3)dioxol-5-yl-4-pyridin-2-yl-1H-imidazol-2-yl)benzamide] results in increased expression of PCDH20 mRNA (PMID 27188386)
- [NOG protein co-treated with Valproic Acid co-treated with dorsomorphin co-treated with 4-(5-benzo(1,3)dioxol-5-yl-4-pyridin-2-yl-1H-imidazol-2-yl)benzamide] results in increased expression of PCDH7 mRNA (PMID 27188386)
- [NOG protein co-treated with Valproic Acid co-treated with dorsomorphin co-treated with 4-(5-benzo(1,3)dioxol-5-yl-4-pyridin-2-yl-1H-imidazol-2-yl)benzamide] results in increased expression of PCDH9 mRNA (PMID 27188386)
- [NOG protein co-treated with Valproic Acid co-treated with dorsomorphin co-treated with 4-(5-benzo(1,3)dioxol-5-yl-4-pyridin-2-yl-1H-imidazol-2-yl)benzamide] results in increased expression of PCGF5 mRNA (PMID 27188386)
- [NOG protein co-treated with Valproic Acid co-treated with dorsomorphin co-treated with 4-(5-benzo(1,3)dioxol-5-yl-4-pyridin-2-yl-1H-imidazol-2-yl)benzamide] results in increased expression of PCIF1 mRNA (PMID 27188386)
- [NOG protein co-treated with Valproic Acid co-treated with dorsomorphin co-treated with 4-(5-benzo(1,3)dioxol-5-yl-4-pyridin-2-yl-1H-imidazol-2-yl)benzamide] results in increased expression of PCLAF mRNA (PMID 27188386)
- [NOG protein co-treated with Valproic Acid co-treated with dorsomorphin co-treated with 4-(5-benzo(1,3)dioxol-5-yl-4-pyridin-2-yl-1H-imidazol-2-yl)benzamide] results in increased expression of PCLO mRNA (PMID 27188386)
- [NOG protein co-treated with Valproic Acid co-treated with dorsomorphin co-treated with 4-(5-benzo(1,3)dioxol-5-yl-4-pyridin-2-yl-1H-imidazol-2-yl)benzamide] results in increased expression of PCOLCE mRNA (PMID 27188386)
- [NOG protein co-treated with Valproic Acid co-treated with dorsomorphin co-treated with 4-(5-benzo(1,3)dioxol-5-yl-4-pyridin-2-yl-1H-imidazol-2-yl)benzamide] results in increased expression of PCP4L1 mRNA (PMID 27188386)
- [NOG protein co-treated with Valproic Acid co-treated with dorsomorphin co-treated with 4-(5-benzo(1,3)dioxol-5-yl-4-pyridin-2-yl-1H-imidazol-2-yl)benzamide] results in increased expression of PCSK6 mRNA (PMID 27188386)
- [NOG protein co-treated with Valproic Acid co-treated with dorsomorphin co-treated with 4-(5-benzo(1,3)dioxol-5-yl-4-pyridin-2-yl-1H-imidazol-2-yl)benzamide] results in increased expression of PCYT1B mRNA (PMID 27188386)
- [NOG protein co-treated with Valproic Acid co-treated with dorsomorphin co-treated with 4-(5-benzo(1,3)dioxol-5-yl-4-pyridin-2-yl-1H-imidazol-2-yl)benzamide] results in increased expression of PDE11A mRNA (PMID 27188386)
- [NOG protein co-treated with Valproic Acid co-treated with dorsomorphin co-treated with 4-(5-benzo(1,3)dioxol-5-yl-4-pyridin-2-yl-1H-imidazol-2-yl)benzamide] results in increased expression of PDE12 mRNA (PMID 27188386)
- [NOG protein co-treated with Valproic Acid co-treated with dorsomorphin co-treated with 4-(5-benzo(1,3)dioxol-5-yl-4-pyridin-2-yl-1H-imidazol-2-yl)benzamide] results in increased expression of PDE3A mRNA (PMID 27188386)
- [NOG protein co-treated with Valproic Acid co-treated with dorsomorphin co-treated with 4-(5-benzo(1,3)dioxol-5-yl-4-pyridin-2-yl-1H-imidazol-2-yl)benzamide] results in increased expression of PDE4DIP mRNA (PMID 27188386)
- [NOG protein co-treated with Valproic Acid co-treated with dorsomorphin co-treated with 4-(5-benzo(1,3)dioxol-5-yl-4-pyridin-2-yl-1H-imidazol-2-yl)benzamide] results in increased expression of PDE4D mRNA (PMID 27188386)
- [NOG protein co-treated with Valproic Acid co-treated with dorsomorphin co-treated with 4-(5-benzo(1,3)dioxol-5-yl-4-pyridin-2-yl-1H-imidazol-2-yl)benzamide] results in increased expression of PDE8A mRNA (PMID 27188386)
- [NOG protein co-treated with Valproic Acid co-treated with dorsomorphin co-treated with 4-(5-benzo(1,3)dioxol-5-yl-4-pyridin-2-yl-1H-imidazol-2-yl)benzamide] results in increased expression of PDGFC mRNA (PMID 27188386)
- [NOG protein co-treated with Valproic Acid co-treated with dorsomorphin co-treated with 4-(5-benzo(1,3)dioxol-5-yl-4-pyridin-2-yl-1H-imidazol-2-yl)benzamide] results in increased expression of PDGFRA mRNA (PMID 27188386)
- [NOG protein co-treated with Valproic Acid co-treated with dorsomorphin co-treated with 4-(5-benzo(1,3)dioxol-5-yl-4-pyridin-2-yl-1H-imidazol-2-yl)benzamide] results in increased expression of PDIA5 mRNA (PMID 27188386)
- [NOG protein co-treated with Valproic Acid co-treated with dorsomorphin co-treated with 4-(5-benzo(1,3)dioxol-5-yl-4-pyridin-2-yl-1H-imidazol-2-yl)benzamide] results in increased expression of PDK1 mRNA (PMID 27188386)
- [NOG protein co-treated with Valproic Acid co-treated with dorsomorphin co-treated with 4-(5-benzo(1,3)dioxol-5-yl-4-pyridin-2-yl-1H-imidazol-2-yl)benzamide] results in increased expression of PDLIM1 mRNA (PMID 27188386)
- [NOG protein co-treated with Valproic Acid co-treated with dorsomorphin co-treated with 4-(5-benzo(1,3)dioxol-5-yl-4-pyridin-2-yl-1H-imidazol-2-yl)benzamide] results in increased expression of PDLIM3 mRNA (PMID 27188386)
- [NOG protein co-treated with Valproic Acid co-treated with dorsomorphin co-treated with 4-(5-benzo(1,3)dioxol-5-yl-4-pyridin-2-yl-1H-imidazol-2-yl)benzamide] results in increased expression of PDLIM4 mRNA (PMID 27188386)
- [NOG protein co-treated with Valproic Acid co-treated with dorsomorphin co-treated with 4-(5-benzo(1,3)dioxol-5-yl-4-pyridin-2-yl-1H-imidazol-2-yl)benzamide] results in increased expression of PDPN mRNA (PMID 27188386)
- [NOG protein co-treated with Valproic Acid co-treated with dorsomorphin co-treated with 4-(5-benzo(1,3)dioxol-5-yl-4-pyridin-2-yl-1H-imidazol-2-yl)benzamide] results in increased expression of PDSS2 mRNA (PMID 27188386)
- [NOG protein co-treated with Valproic Acid co-treated with dorsomorphin co-treated with 4-(5-benzo(1,3)dioxol-5-yl-4-pyridin-2-yl-1H-imidazol-2-yl)benzamide] results in increased expression of PDYN mRNA (PMID 27188386)
- [NOG protein co-treated with Valproic Acid co-treated with dorsomorphin co-treated with 4-(5-benzo(1,3)dioxol-5-yl-4-pyridin-2-yl-1H-imidazol-2-yl)benzamide] results in increased expression of PEAK1 mRNA (PMID 27188386)
- [NOG protein co-treated with Valproic Acid co-treated with dorsomorphin co-treated with 4-(5-benzo(1,3)dioxol-5-yl-4-pyridin-2-yl-1H-imidazol-2-yl)benzamide] results in increased expression of PEAR1 mRNA (PMID 27188386)
- [NOG protein co-treated with Valproic Acid co-treated with dorsomorphin co-treated with 4-(5-benzo(1,3)dioxol-5-yl-4-pyridin-2-yl-1H-imidazol-2-yl)benzamide] results in increased expression of PELO mRNA (PMID 27188386)
- [NOG protein co-treated with Valproic Acid co-treated with dorsomorphin co-treated with 4-(5-benzo(1,3)dioxol-5-yl-4-pyridin-2-yl-1H-imidazol-2-yl)benzamide] results in increased expression of PENK mRNA (PMID 27188386)
- [NOG protein co-treated with Valproic Acid co-treated with dorsomorphin co-treated with 4-(5-benzo(1,3)dioxol-5-yl-4-pyridin-2-yl-1H-imidazol-2-yl)benzamide] results in increased expression of PERP mRNA (PMID 27188386)
- [NOG protein co-treated with Valproic Acid co-treated with dorsomorphin co-treated with 4-(5-benzo(1,3)dioxol-5-yl-4-pyridin-2-yl-1H-imidazol-2-yl)benzamide] results in increased expression of PFKP mRNA (PMID 27188386)
- [NOG protein co-treated with Valproic Acid co-treated with dorsomorphin co-treated with 4-(5-benzo(1,3)dioxol-5-yl-4-pyridin-2-yl-1H-imidazol-2-yl)benzamide] results in increased expression of PFN2 mRNA (PMID 27188386)
- [NOG protein co-treated with Valproic Acid co-treated with dorsomorphin co-treated with 4-(5-benzo(1,3)dioxol-5-yl-4-pyridin-2-yl-1H-imidazol-2-yl)benzamide] results in increased expression of PGBD4 mRNA (PMID 27188386)
- [NOG protein co-treated with Valproic Acid co-treated with dorsomorphin co-treated with 4-(5-benzo(1,3)dioxol-5-yl-4-pyridin-2-yl-1H-imidazol-2-yl)benzamide] results in increased expression of PGCKA1 mRNA (PMID 27188386)
- [NOG protein co-treated with Valproic Acid co-treated with dorsomorphin co-treated with 4-(5-benzo(1,3)dioxol-5-yl-4-pyridin-2-yl-1H-imidazol-2-yl)benzamide] results in increased expression of PGM1 mRNA (PMID 27188386)
- [NOG protein co-treated with Valproic Acid co-treated with dorsomorphin co-treated with 4-(5-benzo(1,3)dioxol-5-yl-4-pyridin-2-yl-1H-imidazol-2-yl)benzamide] results in increased expression of PGM2L1 mRNA (PMID 27188386)
- [NOG protein co-treated with Valproic Acid co-treated with dorsomorphin co-treated with 4-(5-benzo(1,3)dioxol-5-yl-4-pyridin-2-yl-1H-imidazol-2-yl)benzamide] results in increased expression of PHACTR3 mRNA (PMID 27188386)
- [NOG protein co-treated with Valproic Acid co-treated with dorsomorphin co-treated with 4-(5-benzo(1,3)dioxol-5-yl-4-pyridin-2-yl-1H-imidazol-2-yl)benzamide] results in increased expression of PHLDA1 mRNA (PMID 27188386)
- [NOG protein co-treated with Valproic Acid co-treated with dorsomorphin co-treated with 4-(5-benzo(1,3)dioxol-5-yl-4-pyridin-2-yl-1H-imidazol-2-yl)benzamide] results in increased expression of PHLDA2 mRNA (PMID 27188386)
- [NOG protein co-treated with Valproic Acid co-treated with dorsomorphin co-treated with 4-(5-benzo(1,3)dioxol-5-yl-4-pyridin-2-yl-1H-imidazol-2-yl)benzamide] results in increased expression of PHLDB2 mRNA (PMID 27188386)
- [NOG protein co-treated with Valproic Acid co-treated with dorsomorphin co-treated with 4-(5-benzo(1,3)dioxol-5-yl-4-pyridin-2-yl-1H-imidazol-2-yl)benzamide] results in increased expression of PI15 mRNA (PMID 27188386)
- [NOG protein co-treated with Valproic Acid co-treated with dorsomorphin co-treated with 4-(5-benzo(1,3)dioxol-5-yl-4-pyridin-2-yl-1H-imidazol-2-yl)benzamide] results in increased expression of PI4K2B mRNA (PMID 27188386)
- [NOG protein co-treated with Valproic Acid co-treated with dorsomorphin co-treated with 4-(5-benzo(1,3)dioxol-5-yl-4-pyridin-2-yl-1H-imidazol-2-yl)benzamide] results in increased expression of PIEZO2 mRNA (PMID 27188386)
- [NOG protein co-treated with Valproic Acid co-treated with dorsomorphin co-treated with 4-(5-benzo(1,3)dioxol-5-yl-4-pyridin-2-yl-1H-imidazol-2-yl)benzamide] results in increased expression of PIGH mRNA (PMID 27188386)
- [NOG protein co-treated with Valproic Acid co-treated with dorsomorphin co-treated with 4-(5-benzo(1,3)dioxol-5-yl-4-pyridin-2-yl-1H-imidazol-2-yl)benzamide] results in increased expression of PIPOX mRNA (PMID 27188386)
- [NOG protein co-treated with Valproic Acid co-treated with dorsomorphin co-treated with 4-(5-benzo(1,3)dioxol-5-yl-4-pyridin-2-yl-1H-imidazol-2-yl)benzamide] results in increased expression of PITPNA mRNA (PMID 27188386)
- [NOG protein co-treated with Valproic Acid co-treated with dorsomorphin co-treated with 4-(5-benzo(1,3)dioxol-5-yl-4-pyridin-2-yl-1H-imidazol-2-yl)benzamide] results in increased expression of PITX2 mRNA (PMID 27188386)
- [NOG protein co-treated with Valproic Acid co-treated with dorsomorphin co-treated with 4-(5-benzo(1,3)dioxol-5-yl-4-pyridin-2-yl-1H-imidazol-2-yl)benzamide] results in increased expression of PIWIL4 mRNA (PMID 27188386)
- [NOG protein co-treated with Valproic Acid co-treated with dorsomorphin co-treated with 4-(5-benzo(1,3)dioxol-5-yl-4-pyridin-2-yl-1H-imidazol-2-yl)benzamide] results in increased expression of PKDCC mRNA (PMID 27188386)
- [NOG protein co-treated with Valproic Acid co-treated with dorsomorphin co-treated with 4-(5-benzo(1,3)dioxol-5-yl-4-pyridin-2-yl-1H-imidazol-2-yl)benzamide] results in increased expression of PKIA mRNA (PMID 27188386)
- [NOG protein co-treated with Valproic Acid co-treated with dorsomorphin co-treated with 4-(5-benzo(1,3)dioxol-5-yl-4-pyridin-2-yl-1H-imidazol-2-yl)benzamide] results in increased expression of PKM mRNA (PMID 27188386)
- [NOG protein co-treated with Valproic Acid co-treated with dorsomorphin co-treated with 4-(5-benzo(1,3)dioxol-5-yl-4-pyridin-2-yl-1H-imidazol-2-yl)benzamide] results in increased expression of PKP2 mRNA (PMID 27188386)
- [NOG protein co-treated with Valproic Acid co-treated with dorsomorphin co-treated with 4-(5-benzo(1,3)dioxol-5-yl-4-pyridin-2-yl-1H-imidazol-2-yl)benzamide] results in increased expression of PKP3 mRNA (PMID 27188386)
- [NOG protein co-treated with Valproic Acid co-treated with dorsomorphin co-treated with 4-(5-benzo(1,3)dioxol-5-yl-4-pyridin-2-yl-1H-imidazol-2-yl)benzamide] results in increased expression of PLA2G12A mRNA (PMID 27188386)
- [NOG protein co-treated with Valproic Acid co-treated with dorsomorphin co-treated with 4-(5-benzo(1,3)dioxol-5-yl-4-pyridin-2-yl-1H-imidazol-2-yl)benzamide] results in increased expression of PLA2G2A mRNA (PMID 27188386)
- [NOG protein co-treated with Valproic Acid co-treated with dorsomorphin co-treated with 4-(5-benzo(1,3)dioxol-5-yl-4-pyridin-2-yl-1H-imidazol-2-yl)benzamide] results in increased expression of PLA2G4A mRNA (PMID 27188386)
- [NOG protein co-treated with Valproic Acid co-treated with dorsomorphin co-treated with 4-(5-benzo(1,3)dioxol-5-yl-4-pyridin-2-yl-1H-imidazol-2-yl)benzamide] results in increased expression of PLA2G7 mRNA (PMID 27188386)
- [NOG protein co-treated with Valproic Acid co-treated with dorsomorphin co-treated with 4-(5-benzo(1,3)dioxol-5-yl-4-pyridin-2-yl-1H-imidazol-2-yl)benzamide] results in increased expression of PLAAT1 mRNA (PMID 27188386)
- [NOG protein co-treated with Valproic Acid co-treated with dorsomorphin co-treated with 4-(5-benzo(1,3)dioxol-5-yl-4-pyridin-2-yl-1H-imidazol-2-yl)benzamide] results in increased expression of PLAAT3 mRNA (PMID 27188386)
- [NOG protein co-treated with Valproic Acid co-treated with dorsomorphin co-treated with 4-(5-benzo(1,3)dioxol-5-yl-4-pyridin-2-yl-1H-imidazol-2-yl)benzamide] results in increased expression of PLAC1 mRNA (PMID 27188386)
